D-ribose degradation in Aliivibrio salmonicida (strain LFI1238) (Vibrio salmonicida (strain LFI1238))

Class: Carbohydrate metabolism

Sub-pathway: D-ribose 5-phosphate from beta-D-ribopyranose
Step 1 of 2: D-ribose pyranase, gene rbsD (VSAL_I1372), UniProt B6EKH2, EC 5.4.99.62
  beta-D-ribopyranose = beta-D-ribofuranose [RHEA:25432]
  Location: Cytoplasm
  Evidence for the pathway: by sequence model
